Reaction: H2O + NADPH <-> Phosphate + NADH (SABIO-RK)

Archaeoglobus fulgidus: nocturnin (EC 3.1.3.108), suhB (O30298). Source: NADP(H) phosphatase activities of archaeal inositol monophosphatase and eubacterial 3'-phosphoadenosine 5'-phosphate phosphatase (PMID 17616624).
  - NADPH + H2O => NADH + Phosphate; rate law Michaelis-Menten; recombinant; pH 8.5, 85 °C; kcat/Km(NADPH) 1.13e+05 ± 1.6e+04 M^-1 s^-1, Km(NADPH) 0.00036 ± 3e-05 M, kcat 40.3 ± 4.6 s^-1
  - H2O + NADPH => NADH + Phosphate; inhibited by LiCl
Arthrobacter sp.: Phosphoric monoester hydrolases (EC 3.1.3), P83575. Source: Cytosolic NADP phosphatases I and II from Arthrobacter sp. strain KM: implication in regulation of NAD+/NADP+ balance (PMID 15162392).
  - NADPH + H2O => NADH + Phosphate; pH 8, 30 °C; Km(NADPH) 0.00143 M
Arthrobacter sp.: Phosphoric monoester hydrolases (EC 3.1.3), P83576. Source: Cytosolic NADP phosphatases I and II from Arthrobacter sp. strain KM: implication in regulation of NAD+/NADP+ balance (PMID 15162392).
  - NADPH + H2O => Phosphate + NADH; pH 8, 30 °C; Km(NADPH) 0.00143 M
Escherichia coli: nocturnin (EC 3.1.3.108), cysQ (P22255). Source: NADP(H) phosphatase activities of archaeal inositol monophosphatase and eubacterial 3'-phosphoadenosine 5'-phosphate phosphatase (PMID 17616624).
  - NADPH + H2O => NADH + Phosphate; rate law Michaelis-Menten; recombinant; pH 8, 37 °C; kcat/Km(NADPH) 700 ± 120 M^-1 s^-1, Km(NADPH) 0.00213 ± 0.00025 M, kcat 1.45 ± 0.18 s^-1
  - H2O + NADPH => NADH + Phosphate; inhibited by LiCl
Lupinus luteus: acid phosphatase (EC 3.1.3.2). Source: Purification and characterization of acid phosphatase from yellow lupin (Lupinus luteus) seeds (PMID 9300805).
  - NADPH + H2O => NADH + Phosphate; tissue seed; rate law Michaelis-Menten; recombinant; pH 5.4, 30 °C; Vmax/Km(NADPH) 134.9 katal M^-1 g^-1, Km(NADPH) 0.0002 ± 2e-05 M, Vmax 0.02698 ± 0.0004667 katal g^-1
Methanocaldococcus jannaschii: Phosphoric monoester hydrolases (EC 3.1.3), MJ0917 (Q58327). Source: MJ0917 in archaeon Methanococcus jannaschii is a novel NADP phosphatase/NAD kinase (PMID 16192277).
  - NADPH + H2O => Phosphate + NADH; cofactor Mg2+; rate law Hill Cooperativity; recombinant; pH 8.5, 85 °C; Vmax 0.003933 ± 0.0002833 mol s^-1 g^-1, kcat/S_half(NADPH) 3.356e+06 M^-1 s^-1, kcat 1007 ± 71 s^-1, concentration(NADPH) 0 to 0.001 M, concentration(Mg2+) 0.02 M, Hill coefficient(NADPH) 1.84 ± 0.2, S_half(NADPH) 0.0003 ± 3e-05 M
  - H2O + NADPH => Phosphate + NADH; inhibited by LiCl; cofactor Mg2+
Methanocaldococcus jannaschii: nocturnin (EC 3.1.3.108), suhB (Q57573). Source: NADP(H) phosphatase activities of archaeal inositol monophosphatase and eubacterial 3'-phosphoadenosine 5'-phosphate phosphatase (PMID 17616624).
  - NADPH + H2O => Phosphate + NADH; rate law Michaelis-Menten; recombinant; pH 8.5, 85 °C; kcat 6.9 ± 0.4 s^-1, Km(NADPH) 0.00077 ± 8e-05 M, kcat/Km(NADPH) 8900 ± 1100 M^-1 s^-1
  - H2O + NADPH => NADH + Phosphate; inhibited by LiCl